sapanisertib
Type: synthetic organic

Targets:
- mechanistic target of rapamycin kinase [MTOR] (inhibitor, inhibition; pIC50 9.0; human; PMID 22367541)
- mechanistic target of rapamycin kinase [MTOR] (inhibitor, inhibition; pKi 8.9; human; PMID 22367541)
- phosphatidylinositol-4,5-bisphosphate 3-kinase catalytic subunit alpha [PIK3CA] (inhibitor, inhibition; pIC50 6.7; human; PMID 22367541)
- phosphatidylinositol-4,5-bisphosphate 3-kinase catalytic subunit delta [PIK3CD] (inhibitor, inhibition; pIC50 6.6; human; PMID 22367541)
- phosphatidylinositol-4,5-bisphosphate 3-kinase catalytic subunit gamma [PIK3CG] (inhibitor, inhibition; pIC50 6.7; human; PMID 22367541)